MNXR194218: reaction in the MetaNetX namespace

Reaction: galactarate = L-altrarate
Mass and charge balanced.
Compounds:
- galactarate (MNXM1107694; chebi:16537), C6H8O8, charge -2, SMILES O=C([O-])[C@@H](O)[C@H](O)[C@H](O)[C@@H](O)C(=O)[O-]
- L-altrarate (MNXM59294; chebi:37547), C6H8O8, charge -2, SMILES O=C([O-])[C@H](O)[C@H](O)[C@H](O)[C@@H](O)C(=O)[O-]

The same reaction in each source database:
- Rhea 64172: L-altrarate = galactarate
